EC 4.2.3.181: selina-4(15),7(11)-diene synthase

Class: Lyases (EC 4.-.-.-) > Carbon-oxygen lyases (EC 4.2.-.-) > Acting on phosphates (EC 4.2.3.-)
Reaction catalysed:
- (2E,6E)-farnesyl diphosphate = selina-4(15),7(11)-diene + diphosphate
Rhea reactions: (2E,6E)-farnesyl diphosphate = selina-4(15),7(11)-diene + diphosphate (RHEA:54112)
Comments:
- Isolated from the bacteria Streptomyces pristinaespiralis and S.somaliensis.
Cofactors recorded on its proteins: Mg(2+) (1)
Pathways recorded on its proteins:
- Secondary metabolite biosynthesis; terpenoid biosynthesis (1)

Swiss-Prot proteins (1 in 1 organisms):
- Streptomyces pristinaespiralis (strain ATCC 25486 / DSM 40338 / CBS 914.69 / JCM 4507 / KCC S-0507 / NBRC 13074 / NRRL 2958 / 5647): SSDG_02809 (B5HDJ6)
